Cysteine and methionine metabolism in Crypthecodinium cohnii
Subsystem of Berzins2022 - Crypthecodinium cohnii medium scale model (BioModels MODEL2112300001), a genome-scale metabolic model of Crypthecodinium cohnii. It holds 13 reactions.

1. Methionine adenosyltransferase, EC 2.5.1.6
   Orthophosphate + Diphosphate + S-Adenosyl-L-methionine <-> H2O + ATP + L-Methionine  (cytoplasm)
   Note: Included by getKEGGModelForOrganism (using HMMs)

2. Homocysteine S-methyltransferase, EC 2.1.1.10
   S-Adenosyl-L-methionine + L-Homocysteine <-> S-Adenosyl-L-homocysteine + L-Methionine  (cytoplasm)
   Note: Included by getKEGGModelForOrganism (using HMMs)

3. DNA (cytosine-5-)-methyltransferase, EC 2.1.1.37
   S-Adenosyl-L-methionine + DNA cytosine <-> S-Adenosyl-L-homocysteine + DNA 5-methylcytosine  (cytoplasm)
   Note: Included by getKEGGModelForOrganism (using HMMs)

4. S-Adenosyl-L-homocysteine hydrolase, EC 3.3.1.1
   H2O + S-Adenosyl-L-homocysteine <-> L-Homocysteine + Adenosine  (cytoplasm)
   Note: Included by getKEGGModelForOrganism (using HMMs)

5. Cystathionine b-lyase, EC 4.4.1.13
   H2O + L-Cystathionine <-> Ammonia + Pyruvate + L-Homocysteine  (cytoplasm)
   Note: Included by getKEGGModelForOrganism (using HMMs)

6. Cysteine Desulfhydrase, EC 4.4.1.1, 4.4.1.13, 4.4.1.28
   H2O + L-Cysteine <-> Ammonia + Pyruvate + Hydrogen sulfide  (cytoplasm)
   Note: Included by getKEGGModelForOrganism (using HMMs)

7. O3-acetyl-L-serine:hydrogen-sulfide 2-amino-2-carboxyethyltransferase;[m], EC 2.5.1.47, 2.5.1.65
   Hydrogen sulfide + O-Acetyl-L-serine <-> Acetate + L-Cysteine  (cytoplasm)
   Note: Included by getKEGGModelForOrganism (using HMMs)

8. O-Acetyl-L-homoserine succinate-lyase, EC 2.5.1.48
   L-Cysteine + O-Acetyl-L-homoserine <-> Acetate + L-Cystathionine  (cytoplasm)
   Note: Included by getKEGGModelForOrganism (using HMMs)

9. Cystathionine g lyase, EC 4.4.1.1
   H2O + L-Cystathionine <-> Ammonia + L-Cysteine + 2-Oxobutanoate  (cytoplasm)
   Note: Included by getKEGGModelForOrganism (using HMMs)

10. L-methionine methanethiol-lyase (deaminating;2-oxobutanoate-forming), EC 4.4.1.11
   H2O + L-Methionine <-> Ammonia + 2-Oxobutanoate + Methanethiol  (cytoplasm)
   Note: Included by getKEGGModelForOrganism (using HMMs)

11. Cysteine oxidase, EC 1.13.11.20
   Oxygen + L-Cysteine <-> 2 H+ + 3-Sulfino-L-alanine  (cytoplasm)
   Note: Included by getKEGGModelForOrganism (using HMMs)

12. Cysteine transaminase, EC 2.6.1.1
   2-Oxoglutarate + L-Cysteine <-> L-Glutamate + Mercaptopyruvate  (cytoplasm)
   Note: Included by getKEGGModelForOrganism (using HMMs)

13. Adenosylmethionine decarboxylase, EC 4.1.1.50
   S-Adenosyl-L-methionine + H+ <-> CO2 + S-Adenosylmethioninamine  (cytoplasm)
   Note: Included by getKEGGModelForOrganism (using HMMs)